MNXR200114: reaction in the MetaNetX namespace

Reaction: prefumagillin aldehyde (MNXM1559898) + O2 (MNXM735438) + NADPH (MNXM738702) = fumagillin (MNXM53982) + NADP(+) (MNXM5) + H2O (WATER)
Mass and charge balanced.
Compounds:
- prefumagillin aldehyde (MNXM1559898; metacycM:CPD-26045), C26H34O6, charge 0, SMILES CO[C@@H]1[C@H](OC(=O)/C=C/C=C/C=C/C=C/C=O)CC[C@]2(CO2)[C@H]1[C@@]1(C)O[C@@H]1CC=C(C)C
- O2 (MNXM735438; chebi:15379), O2, charge 0, SMILES O=O
- NADPH (MNXM738702; chebi:57783), C21H26N7O17P3, charge -4, SMILES NC(=O)C1=CN([C@@H]2O[C@H](COP(=O)([O-])OP(=O)([O-])OC[C@H]3O[C@@H](N4C=NC5=C4N=CN=C5N)[C@H](OP(=O)([O-])[O-])[C@@H]3O)[C@@H](O)[C@H]2O)C=CC1
- fumagillin (MNXM53982; chebi:194019), C26H33O7, charge -1, SMILES CO[C@@H]1[C@H](OC(=O)/C=C/C=C/C=C/C=C/C(=O)[O-])CC[C@]2(CO2)[C@H]1[C@@]1(C)O[C@@H]1CC=C(C)C
- NADP(+) (MNXM5; chebi:58349), C21H25N7O17P3, charge -3, SMILES NC(=O)C1=CC=C[N+]([C@@H]2O[C@H](COP(=O)([O-])OP(=O)([O-])OC[C@H]3O[C@@H](N4C=NC5=C4N=CN=C5N)[C@H](OP(=O)([O-])[O-])[C@@H]3O)[C@@H](O)[C@H]2O)=C1
- H2O (WATER; mnx:WATER), H2O, charge 0, SMILES [H]O[H]

The same reaction in each source database:
- MetaCyc RXN-23544: prefumagillin aldehyde + dioxygen + NADPH => fumagillin + H2O + NADP+
